Ortholog: polysaccharide biosynthesis protein VpsF
KEGG ortholog K20947
Symbol: vpsF

Pathways:
Biofilm formation - Vibrio cholerae (map05111)

References:
Yildiz FH and Schoolnik GK. Vibrio cholerae O1 El Tor: identification of a gene cluster required for the rugose colony type, exopolysaccharide production, chlorine resistance, and biofilm formation. Proc Natl Acad Sci U S A 96:4028-33 (1999) doi:10.1073/pnas.96.7.4028
Fong JC et al. Role of Vibrio polysaccharide (vps) genes in VPS production, biofilm formation and Vibrio cholerae pathogenesis. Microbiology 156:2757-69 (2010) doi:10.1099/mic.0.040196-0
